Reaction: Nonaketamide tricyclic intermediate = Pretetramid
Not balanced or not checked.
Compounds:
- Nonaketamide tricyclic intermediate (MNXM12479; chebi:81645), C19H14NO6S*, charge 0, SMILES [*]SC(=O)CC1=CC2=CC3=CC=CC(O)=C3C(O)=C2C(O)=C1C(=O)CC(N)=O
- Pretetramid (MNXM78035; chebi:81646), C19H13NO6, charge 0, SMILES NC(=O)C1=C(O)C=C2C=C3C=C4C=CC=C(O)C4=C(O)C3=C(O)C2=C1O

The same reaction in each source database:
- KEGG: Nonaketamide tricyclic intermediate <=> Pretetramid
- ModelSEED: Nonaketamide tricyclic intermediate = Pretetramid

Names: R09196

Source identifiers: KEGG R09196, ModelSEED rxn16058
MetaNetX MNXR112633
